Tryptophan metabolism in Cricetulus griseus
Subsystem of iCHOv1_DG44, a genome-scale metabolic model of Cricetulus griseus. It holds 22 reactions and 30 genes.
The model file names no subsystems; reactions are grouped by the subsystem or pathway that their identifiers have in BiGG, VMH, KEGG or MetaCyc, so a group may be only a fragment of its pathway.

reaction | equation | compartment | EC | gene rule | PMID
KYN3OX: Kynurenine 3 monooxygenase | L Kynurenine + H+ + NADPH + O2 -> H2O + 3 Hydroxy L kynurenine + NADP+ | cytosol | 1.14.13.9 | Kmo | -
HKYNH: 3 Hydroxy L kynurenine hydrolase | H2O + 3 Hydroxy L kynurenine -> 3 Hydroxyanthranilate + L-Alanine | cytosol | 3.7.1.3 | LOC100771448 | -
3HAO: 3 hydroxyanthranilate 3 4 dioxygenase | 3 Hydroxyanthranilate + O2 -> 2 Amino 3 carboxymuconate semialdehyde + H+ | cytosol | 1.13.11.6 | Haao | -
PCLAD: Picolinic acid decarboxylase | 2 Amino 3 carboxymuconate semialdehyde + H+ -> 2-Aminomuconate 6-semialdehyde + CO2 | cytosol | 4.1.1.45 | Acmsd | -
AM6SAD: Aminomuconate-semialdehyde dehydrogenase | 2-Aminomuconate 6-semialdehyde + H2O + NAD+ <-> 2-Aminomuconate + 2 H+ + NADH | cytosol | 1.2.1.32 | - | -
AMCOXO: 2-aminomuconate reductase | 2-Aminomuconate + H2O + H+ + NADPH -> 2 Oxoadipate + NADP+ + Ammonium | cytosol | 1.5.1.- | - | -
2OXOADPTm: 2-oxoadipate shuttle (cytosol/mitochondria) | 2 Oxoadipate [cytosol] + 2-Oxoglutarate [mitochondria] <-> 2 Oxoadipate [mitochondria] + 2-Oxoglutarate [cytosol] | several | - | Slc25a21 | -
QUILSYN: Quinolinate Synthase  Eukaryotic | 2 Amino 3 carboxymuconate semialdehyde -> H2O + H+ + Quinolinate | cytosol | - | - | -
LFORKYNHYD: L-Formylkynurenine hydrolase | L Formylkynurenine + H2O -> L-Alanine + H+ + N-Formylanthranilate | cytosol | 3.7.1.3 | LOC100771448 | -
r0239: N-Formylanthranilate amidohydrolase Tryptophan metabolism EC:3.5.1.9 | H2O + N-Formylanthranilate <-> Anthranilate + Formate + H+ | cytosol | - | - | -
MELATNOX: Melatonin:NADP oxidoreductase | H+ + Melatn c + NADPH + O2 -> 6hoxmelatn c + H2O + NADP+ | cytosol | - | (LOC100753681 or LOC100751269 or LOC100759241 or LOC100755851 or LOC100754177) and Por | -
RE2426C: RE2426 | H2O + Melatn c <-> 6hoxmelatn c + 2 H+ | cytosol | - | - | -
r0647: Spontaneous reaction | 4-(2-Amino-3-hydroxyphenyl)-2,4-dioxobutanoate <-> Xanthurenic acid + H2O | cytosol | - | none (spontaneous) | -
RE1711C_2: RE1711 | 5-hydroxytryptophol + NAD+ <-> 5-Hydroxyindoleacetaldehyde + H+ + NADH | cytosol | 1.1.1.1 | LOC100767633 or (LOC100773005 or LOC100756617) | -
5HOXINDACTO2OX: 5-Hydroxyindoleacetaldehyde:oxygen oxidoreductase | 5-Hydroxyindoleacetaldehyde + H2O + O2 -> 5-Hydroxyindoleacetate + Hydrogen peroxide + H+ | cytosol | 1.2.3.1 | LOC100759157 or LOC100760212 or LOC100765484 or LOC100765774 or LOC100760504 | -
5HOXINDACTOX: 5-Hydroxyindoleacetaldehyde:NAD+ oxidoreductase | 5-Hydroxyindoleacetaldehyde + H2O + NAD+ <-> 5-Hydroxyindoleacetate + 2 H+ + NADH | cytosol | 1.2.1.3 | Aldh7a1 or LOC100757658 or Aldh1b1 | -
ACACT1m: Acetyl CoA C acetyltransferase  mitochondrial | 2 Acetyl-CoA <-> Acetoacetyl-CoA + CoA | mitochondria | 2.3.1.9 | (Hadha and Hadhb) or Acat1 | -
HACD1m: 3-Hydroxybutanoyl-CoA:NAD+ oxidoreductase, mitochondria | Acetoacetyl-CoA + H+ + NADH <-> (S)-3-Hydroxybutanoyl-CoA + NAD+ | mitochondria | 1.1.1.35 | Hsd17b10 or Hadh or (Hadha and Hadhb) | -
ECOAH1m: 3-Hydroxybutanoyl-CoA hydro-lyase, mitochondria | (S)-3-Hydroxybutanoyl-CoA <-> Crotonoyl-CoA + H2O | mitochondria | 4.2.1.150, 4.2.1.17, 4.2.1.55 | Auh or (Hadha and Hadhb) or Echs1 | -
GLUTCOADHm: Glutaryl-CoA dehydrogenase (mitochondria) | FAD + Glutaryl-CoA mitochondria + H+ -> Crotonoyl-CoA + CO2 + FADH2 | mitochondria | 1.3.8.6, 1.3.99.7 | Gcdh | -
KYN: Kynureninase | L Kynurenine + H2O -> L-Alanine + Anthranilate + H+ | cytosol | 3.7.1.3 | LOC100771448 | -
RE2439C: RE2439 | 4 H+ + 3 Melatn c + 4 Superoxide anion <-> 3 Formyl-N-acetyl-5-methoxykynurenamine + 2 H2O | cytosol | - | - | -